28-norcathasterone (cpd47668) in ModelSEED biochemistry

formula C27H46O3, charge 0, mass 418.659; SMILES CC(C)CC[C@H](O)[C@@H](C)[C@H]1CC[C@H]2[C@@H]3CC(=O)[C@H]4C[C@@H](O)CC[C@]4(C)[C@H]3CC[C@]12C; InChIKey VBUOAGJACMOOQO-GKVOZFNHSA-N

Synonyms: 28-norCT

MetaCyc CPD-25281

Formed in:
- O2 + Reduced flavin + 6-oxocholestanol <=> H2O + H+ + Flavin + 28-norcathasterone (rxn60416)
Consumed in:
- O2 + Reduced flavin + 28-norcathasterone <=> H2O + H+ + Flavin + 28-norteasterone (rxn58262)